Caption: Upregulated fatty acid β‐oxidation leads to enhanced ketone body synthesis in the liver of the Ndufs4 KO mice. Proteins involved in these pathways are illustrated, with green indicating upregulation and red indicating downregulation. The products of peroxisomal fatty acid β‐oxidation are exported to the mitochondrion for further oxidation or to the cytosol to be utilised as substrate. Acetyl‐CoA derived from mitochondrial fatty acid oxidation is converted to the ketone bodies. ACAA1 indicates 3‐ketoacyl‐CoA thiolase B, peroxisomal; ACAD10, acyl‐CoA dehydrogenase family member 10; ACAD11, acyl‐CoA dehydrogenase family member 10; ACADL, long‐chain specific acyl‐CoA dehydrogenase; ACADM, medium‐chain specific acyl‐CoA dehydrogenase; ACOT12, acetyl‐coenzyme A thioesterase 12; ACOX1, Peroxisomal acyl‐coenzyme A oxidase 1; ACOX3, Peroxisomal acyl‐coenzyme A oxidase 3; ACSS3, acyl‐CoA synthetase short‐chain family member 3; ALDH3A2, Aldehyde dehydrogenase family 3 member A2; AMACR, alpha‐methylacyl‐CoA racemase; CROT, peroxisomal carnitine O‐octanoyltransferase; EHHADH, peroxisomal bifunctional enzyme; FAD; oxidised flavin adenine dinucleotide; FADH2, reduced flavin adenine dinucleotide; HMGCS2, Hydroxymethylglutaryl‐CoA synthase, mitochondrial; HSD17B4, peroxisomal multifunctional enzyme type 2; NAD+, oxidised nicotinamide dinucleotide; NADH, reduced nicotinamide adenine dinucleotide
Paper: Tissue‐Specific Regulation of Fatty Acid Metabolism in a Mouse Model of Isolated Complex I Deficiency. Sibonelo Glen Khumalo, et al. Proteomics. 2025 Jun 01;25(13). PMC12246773, F2
Pathway figure: Upregulated fatty acid B‐oxidation leads to enhanced ketone body synthesis in the liver of the Ndufs4 KO mice
